Reactions and enzymes of one metabolic pathway
1. 4-coumaroyl-CoA + shikimate = CoA + 4-coumaroylshikimate
   enzyme: shikimate O-hydroxycinnamoyltransferase (EC 2.3.1.133) [Arabidopsis thaliana HST]; rosmarinate synthase (EC 2.3.1.140); quinate O-hydroxycinnamoyltransferase (EC 2.3.1.99)
   note: natural substrates
   ids: KEGG R02416; MetaCyc 2.3.1.133-RXN; SABIO-RK 2354; BRENDA BR43994
2. caffeoyl-CoA + shikimate = CoA + 5-O-caffeoylshikimate
   enzyme:  (EC 2.3.1); shikimate O-hydroxycinnamoyltransferase (EC 2.3.1.133) [Arabidopsis thaliana HST]; quinate O-hydroxycinnamoyltransferase (EC 2.3.1.99)
   note: natural substrates
   ids: KEGG R07433; MetaCyc RXN-2621; SABIO-RK 15620; BRENDA BS320440
3. ATP + 4-coumarate + CoA = AMP + diphosphate + 4-coumaroyl-CoA
   enzyme: 4-coumarate-CoA ligase (EC 6.2.1.12) [Arabidopsis thaliana 4CL1, 4CL2, 4CL3, 4CL4, 4CLL1, 4CLL2, 4CLL3, 4CLL6, 4CLL8]; medium-chain acyl-CoA ligase (EC 6.2.1.2) [Homo sapiens ACSM2A, ACSM2B, ACSF2, ACSL3, ACSL6, ACSM1, ACSM3, ACSM4, ACSM5, ACSM6; Mus musculus Acsf2, Acsl3, Acsl6, Acsm1, Acsm2, Acsm3, Acsm4, Acsm5; Arabidopsis thaliana AAE11, AAE7]; phenylacetate-CoA ligase (EC 6.2.1.30) [Escherichia coli K-12 paaK]
   note: natural substrates
   ids: KEGG R01616; MetaCyc 4-COUMARATE--COA-LIGASE-RXN; SABIO-RK 1761; BRENDA BR63
4. caffeoyl-CoA + L-malate = CoA + 2-O-caffeoyl-L-malate
   enzyme: no enzyme assigned; shikimate O-hydroxycinnamoyltransferase (EC 2.3.1.133) [Arabidopsis thaliana HST]
   note: natural substrates
   ids: MetaCyc RXN-10825; BRENDA BS408813
5. trans-5-O-(4-coumaroyl)shikimate + reduced [NADPH-hemoprotein reductase] + dioxygen = 5-O-caffeoylshikimate + oxidized [NADPH-hemoprotein reductase] + H2O
   enzyme: 5-O-(4-coumaroyl)-D-quinate 3'-monooxygenase (EC 1.14.14.96)
   note: natural substrates, generic, protein
   ids: MetaCyc RXN-2581
Gene names in square brackets are Swiss-Prot proteins with that EC number.

Pathway: phaselate biosynthesis (MetaCyc pathway; reactions matched in BKMS-react)